alpha-pinene-oxide decyclase
Rhea reaction RHEA:16693

Enzyme classification: EC 5.5.1.10, alpha-pinene-oxide decyclase
Equation: alpha-pinene oxide = (Z)-2-methyl-5-isopropylhexa-2,5-dienal
Left side:
- alpha-pinene oxide [α-pinene oxide]: CHEBI:29060; formula C10H16O, charge 0; SMILES CC1(C)C2CC3OC3(C)C1C2
Right side:
- (Z)-2-methyl-5-isopropylhexa-2,5-dienal [(2Z)-5-isopropyl-2-methylhexa-2,5-dienal]: CHEBI:17546; formula C10H16O, charge 0; SMILES C=C(C/C=C(/C)C=O)C(C)C
Reaction SMILES (left to right): CC1(C)C2CC3OC3(C)C1C2>>C=C(C/C=C(/C)C=O)C(C)C
Status: approved, chemically balanced.
Gene Ontology function: GO:0018851 alpha-pinene-oxide decyclase activity
Cross-references: MetaCyc ALPHA-PINENE-OXIDE-DECYCLASE-RXN; KEGG R04040

Enzymes curated in Swiss-Prot (1 proteins, 1 organisms):
- Pseudomonas rhodesiae: Alpha-pinene oxide lyase (A0A0U2U334; physiological direction left-to-right; experimental; PMID:29285675)

Literature: PMID:29285675, PMID:3667522
